Organism: Shewanella pealeana (strain ATCC 700345 / ANG-SQ1)

Sub-pathway: UMP from uracil
Step 1 of 1: Uracil phosphoribosyltransferase, gene upp (Spea_2576), UniProt A8H5Q9, EC 2.4.2.9
  UMP + diphosphate = 5-phospho-alpha-D-ribose 1-diphosphate + uracil [RHEA:13017]
  Cofactors: Mg(2+)
  Regulation: Allosterically activated by GTP.
  Evidence for the pathway: by sequence model

Sub-pathway: UMP from uridine
Step 1 of 1: Uridine kinase, gene udk (Spea_1919), UniProt A8H3V4, EC 2.7.1.48
  uridine + ATP = UMP + ADP + H(+) [RHEA:16825]
  cytidine + ATP = CMP + ADP + H(+) [RHEA:24674]
  Location: Cytoplasm
  Evidence for the pathway: by sequence model

Pathway: UMP biosynthesis via salvage pathway (pyrimidine metabolism) in Shewanella pealeana (strain ATCC 700345 / ANG-SQ1).
